Organism: Mus musculus
Source: TRRUST v2
Content: regulatory links found by sentence-based text mining and checked by hand

Targets, direction not stated (2):
- Tnp1 (transition protein 1): PMID 24176642
- Prm1 (protamine 1): PMID 24176642

Transcription factor: Gtf2a1 (general transcription factor II A, 1)
